Caption: Model for congression via DCP and integration with checkpoint signaling. (a) Schematic depicting the contribution of kinetochore factors to movement (green arrow) of bioriented chromosomes by DCP. Inset shows single microtubule-kinetochore attachment site. The Ska complex attaches to, and tracks with, the curving protofilaments as they peel away from the lattice, thus generating a pulling force. This coupling is essential for the maintenance of P kinetochore attachment when under load. Attachments absolutely require the Ndc80 complex, which may also contribute to force generation by biased diffusion (dotted curved arrow). In addition to these coupling factors, MCAK, Aurora B, and CENP-Q—a subunit of CENP-O complex ()—contribute to force generation (Fpull). (b) Model for bioriented kinetochore maturation and attachment regulation during prometaphase. The canonical Aurora B error correction pathway destabilizes erroneous attachments (i.e., syntelic), promoting the formation of bioriented attachments. These unaligned bioriented kinetochore pairs then congress by DCP. During congression, each kinetochore progressively (and autonomously) loads Ska complexes. This increases the load-bearing capacity of the structure, enabling kinetochores to efficiently track the depolymerizing K-fiber microtubules, which are increasing in number and stability. Unaligned bioriented, but immature, kinetochore pairs do not silence the SAC. We propose that maturation is part of a mechanical microtubule attachment self-check: if the kinetochore does not recruit sufficient Ska complex, or microtubule recruitment is too rapid, the kinetochore will detach from its associated K-fiber. As a result, only mature bioriented sister kinetochores reach the metaphase plate and silence the SAC.
Paper: Congressing kinetochores progressively load Ska complexes to prevent force-dependent detachment. Philip Auckland, et al. J Cell Biol. 2017 Jun 5;216(6):1623-1639. PMC5461014, Figure 10
Pathway figure: Congression via DCP and integration with checkpoint signaling
